Novak1997 - Cell Cycle (BioModels BIOMD0000000007)

Organism: Schizosaccharomyces pombe
Publication: PMID 9256450
Annotated as: KEGG ko04110, GO:0000278, Reactome REACT_152

Novak1997 - Cell Cycle
Modeling the control of DNA replication in fission yeast.
This model is described in the article:
Modeling the control of DNA replication in fission yeast.
Novak B., Tyson JJ.
Proc. Natl. Acad. Sci. U.S.A. 1997:94(17):9147-52
Abstract:
A central event in the eukaryotic cell cycle is the decision to commence DNA replication (S phase). Strict controls normally operate to prevent repeated rounds of DNA replication without intervening mitoses ("endoreplication") or initiation of mitosis before DNA is fully replicated ("mitotic catastrophe"). Some of the genetic interactions involved in these controls have recently been identified in yeast. From this evidence we propose a molecular mechanism of "Start" control in Schizosaccharomyces pombe. Using established principles of biochemical kinetics, we compare the properties of this model in detail with the observed behavior of various mutant strains of fission yeast: wee1(-) (size control at Start), cdc13Delta and rum1(OP) (endoreplication), and wee1(-) rum1Delta (rapid division cycles of diminishing cell size). We discuss essential features of the mechanism that are responsible for characteristic properties of Start control in fission yeast, to expose our proposal to crucial experimental tests.

Compartments: Cell (size 1) GO:0005623

Species
- ubiquitinProtease1: symbol UbE; initial 0.11; GO:0000502
- ubiquitinProtease2: symbol UbE2; initial 0; GO:0000502
- Wee1: initial 0; UniProt P30290 mik1; UniProt P07527 wee1
- Cdc25: initial 0; UniProt P06652 cdc25
- Cdc13_Cdc2: symbol G2K; initial 0; UniProt P04551 cdc2; UniProt P10815 cdc13
- FreeRum1: symbol R; initial 0.4; UniProt P40380 rum1
- Cig2_Cdc2: symbol G1K; initial 0; UniProt P04551 cdc2; UniProt P36630 cig2
- IntermediaryEnzyme: symbol IE; initial 0
- Cdc13_P-Cdc2: symbol PG2; initial 0; UniProt P10815 cdc13; UniProt P04551 cdc2
- Cig2_Cdc2_Rum1: symbol G1R; initial 0; UniProt P04551 cdc2; UniProt P36630 cig2; UniProt P40380 rum1
- Cdc13_Cdc2_Rum1: symbol G2R; initial 0; UniProt P04551 cdc2; UniProt P10815 cdc13; UniProt P40380 rum1
- Cdc13_P-Cdc2_Rum1: symbol PG2R; initial 0; UniProt P10815 cdc13; UniProt P04551 cdc2; UniProt P40380 rum1
- S-phasePromotingFactor: symbol SPF; initial 0; UniProt P04551 cdc2; UniProt P10815 cdc13; UniProt P36630 cig2
- M-phasePromotingFactor: symbol MPF; initial 0; UniProt P10815 cdc13; UniProt P04551 cdc2
- BoundIntermediaryEnzyme: symbol IEB; initial 0; fixed
- BoundUbiquitinProtease1: symbol UbEB; initial 0; fixed; GO:0000502
- BoundUbiquitinProtease2: symbol UbE2B; initial 0; fixed; GO:0000502
- BoundWee1: symbol Wee1B; initial 0; fixed; UniProt P07527 wee1; UniProt P30290 mik1
- BoundCdc25: symbol Cdc25B; initial 0; fixed; UniProt P06652 cdc25
- TotalRum1: symbol Rum1Total; UniProt P40380 rum1
- TotalCdc13: symbol Cdc13Total; UniProt P10815 cdc13
- TotalCig2: symbol Cig2Total; UniProt P36630 cig2

Reactions
1. Cdc13_Cdc2 creation: (nothing) => Cdc13_Cdc2
   rate = k1
2. Cig2_Cdc2 creation: (nothing) => Cig2_Cdc2
   rate = k5
3. Cdc2 phosphorylation: Cdc13_Cdc2 <=> Cdc13_P-Cdc2
   modifiers: Wee1 (raises the rate), Cdc25 (lowers the rate)
   rate = G2K * kwee - k25 * PG2
   Reactome REACT_6294, Reactome REACT_6327, Reactome REACT_6257, Reactome REACT_6178, EC 2.7.10.2, GO:0006468
4. binding of Rum1 with Cdc13_Cdc2: Cdc13_Cdc2 + FreeRum1 <=> Cdc13_Cdc2_Rum1
   rate = G2K * k7 * R - G2R * k7r
   GO:0006461
5. binding of Rum1 with Cdc13_P-Cdc2: Cdc13_P-Cdc2 + FreeRum1 <=> Cdc13_P-Cdc2_Rum1
   rate = k7 * PG2 * R - k7r * PG2R
   GO:0006461
6. Rum1 degradation in Rum1_Cdc13_Cdc2: Cdc13_Cdc2_Rum1 => Cdc13_Cdc2
   rate = G2R * k4
   GO:0030163
7. Rum1 degradation in solution: FreeRum1 => (nothing)
   rate = k4 * R
   GO:0030163
8. Rum1 degradation in Rum1_Cdc13_P-Cdc2: Cdc13_P-Cdc2_Rum1 => Cdc13_P-Cdc2
   rate = k4 * PG2R
   GO:0030163
9. Rum1 degradation in Rum1_Cig2_Cdc2: Cig2_Cdc2_Rum1 => Cig2_Cdc2
   rate = G1R * k4
   GO:0030163
10. Cdc13 degradation in Cdc13_Cdc2: Cdc13_Cdc2 => (nothing)
   modifier: ubiquitinProtease1 (raises the rate)
   rate = G2K * k2
   GO:0008054
11. Cdc13 degradation in Cdc13_P-Cdc2: Cdc13_P-Cdc2 => (nothing)
   modifier: ubiquitinProtease1 (raises the rate)
   rate = k2 * PG2
   GO:0008054
12. Cig2 degradation in Cig2_Cdc2: Cig2_Cdc2 => (nothing)
   modifier: ubiquitinProtease2 (raises the rate)
   rate = G1K * k6
   GO:0008054
13. Cdc13 degradation in Rum1_Cdc13_P-Cdc2: Cdc13_P-Cdc2_Rum1 => FreeRum1
   rate = k2prime * PG2R
   GO:0008054
14. Cdc13 degradation in Rum1_Cdc13_Cdc2: Cdc13_Cdc2_Rum1 => FreeRum1
   rate = G2R * k2prime
   GO:0008054
15. Cig2 degradation in Rum1_Cig2_Cdc2: Cig2_Cdc2_Rum1 => FreeRum1
   rate = G1R * k6prime
   GO:0008054
16. Binding of Rum1 to Cig2_Cdc2: Cig2_Cdc2 + FreeRum1 <=> Cig2_Cdc2_Rum1
   rate = G1K * k8 * R - G1R * k8r
   GO:0006461
17. UbE mediated degradation of Cdc13_Cdc2 in Rum1_Cdc13_Cdc2: Cdc13_Cdc2_Rum1 => FreeRum1
   modifier: ubiquitinProtease1 (raises the rate)
   rate = G2R * k2
   KEGG spo04120, GO:0030163
18. UbE mediated degradation of Cdc13_Cdc2 in Rum1_Cdc13_P-Cdc2: Cdc13_P-Cdc2_Rum1 => FreeRum1
   modifier: ubiquitinProtease1 (raises the rate)
   rate = k2 * PG2R
   KEGG spo04120, GO:0030163
19. Rum1 creation: (nothing) => FreeRum1
   rate = k3
20. Rum1 degradation by SPF: FreeRum1 => (nothing)
   modifier: S-phasePromotingFactor (raises the rate)
   rate = kp * Mass * R * SPF / (Kmp + R)
   GO:0030163
21. IE production & degradation: BoundIntermediaryEnzyme <=> IntermediaryEnzyme
   modifier: M-phasePromotingFactor (raises the rate)
   rate = IEB * ki * MPF / (IEB + Kmi) - IE * kir / (IE + Kmir)
22. UbE production & degradation: BoundUbiquitinProtease1 <=> ubiquitinProtease1
   modifier: IntermediaryEnzyme (raises the rate)
   rate = IE * ku * UbEB / (Kmu + UbEB) - kur * UbE / (Kmur + UbE)
23. UbE2 production & degradation: BoundUbiquitinProtease2 <=> ubiquitinProtease2
   modifier: M-phasePromotingFactor (raises the rate)
   rate = ku2 * MPF * UbE2B / (Kmu2 + UbE2B) - kur2 * UbE2 / (Kmur2 + UbE2)
24. Wee1 production & degradation: BoundWee1 <=> Wee1
   modifier: M-phasePromotingFactor (lowers the rate)
   rate = kwr * Wee1B / (Kmwr + Wee1B) - kw * MPF * Wee1 / (Kmw + Wee1)
25. Cdc25 production & degradation: BoundCdc25 <=> Cdc25
   modifier: M-phasePromotingFactor (raises the rate)
   rate = Cdc25B * kc * MPF / (Cdc25B + Kmc) - Cdc25 * kcr / (Cdc25 + Kmcr)

Rules and equations
- d(Mass)/dt = Mass * mu
- IEB = 1 - IE
- UbEB = 1 - UbE
- UbE2B = 1 - UbE2
- Wee1B = 1 - Wee1
- Cdc25B = 1 - Cdc25
- Rum1Total = G1R + G2R + PG2R + R
- Cdc13Total = G2K + G2R + PG2 + PG2R
- Cig2Total = G1K + G1R
- k2 = UbE * V2 + (1 - UbE) * V2prime
- k6 = UbE2 * V6 + (1 - UbE2) * V6prime
- kwee = Vwprime * (1 - Wee1) + Vw * Wee1
- k25 = Cdc25 * V25 + (1 - Cdc25) * V25prime
- MPF = G2K + beta * PG2
- SPF = Cig1 + alpha * G1K + MPF

Parameters
mu = 0.00495; Mass = 0.49; k1 = 0.015; k2prime (k2') = 0.05; k3 = 0.09375; k4 = 0.1875; k5 = 0.00175; k6prime (k6') = 0; k7 = 100; k7r = 0.1; k8 = 10; k8r = 0.1
kc = 1; kcr = 0.25; ki = 0.4; kir = 0.1; kp = 3.25; ku = 0.2; kur = 0.1; ku2 = 1; kur2 = 0.3; kw = 1; kwr = 0.25; V2 = 0.25
V2prime (V2') = 0.0075; V6 = 7.5; V6prime (V6') = 0.0375; V25 = 0.5; V25prime (V25') = 0.025; Vw = 0.35; Vwprime (Vw') = 0.035; Kmc = 0.1; Kmcr = 0.1; Kmi = 0.01; Kmir = 0.01; Kmp = 0.001
Kmu = 0.01; Kmur = 0.01; Kmu2 = 0.05; Kmur2 = 0.05; Kmw = 0.1; Kmwr = 0.1; alpha = 0.25; beta = 0.05; Cig1 = 0

Events
- S-Phase Start: when SPF >= 0.1, after a delay of 60, set kp = kp / 2
- Cell Division: when UbE <= 0.1, set kp = 2 * kp, Mass = Mass / 2